Schematic model showing the antiangiogenic and anti‐inflammatory functions of CUR in human ESCs
Curcumin attenuates proangiogenic and proinflammatory factors in human eutopic endometrial stromal cells through the NF‐κB signaling pathway. Indrajit Chowdhury, et al. J Cell Physiol. 2019 May;234(5):6298-6312. PMC6344303, Figure 6

A schematic model showing the antiangiogenic and anti‐inflammatory functions of CUR in human ESCs. Schematic representation of CUR‐dependent inhibition of proangiogenic and proinflammatory chemokine and cytokines may be through inhibited or eliminated phosphorylated forms of JNK and STAT3, along with IKKα, IKKβ, and NF‐κB in human ESCs. CUR: curcumin; ESCs: endometrial stromal cells; IKKα/β: inhibitor of nuclear factor κ‐B kinase subunit α/β; JNK: c‐Jun N‐terminal kinases; NF‐κB: nuclear factor κ‐light‐chain‐enhancer of activated B; STAT3: signal transducer and activator of transcription 3; p—phosphorylated form; arrow represents promotion and blunt arrow represents inhibition [Color figure can be viewed at wileyonlinelibrary.com]

Text mining of the figure suggests these Homo sapiens genes: CXCL8, CXCL12, PPBP, CXCL6, CXCL14, MAPK10, NFKB1, CXCL11, CXCL10, CXCL2, CXCL1, NFKB2, CXCL5, PF4, CHUK, IKBKB, CXCL3, MAPK9, RELA, RELB, IKBKG, REL, CXCL9, CXCL13, MAPK8, STAT3
